Caption: The possible carotenoid biosynthetic pathway of Neurospora crassa. The gene products/enzymes responsible for each enzymatic reaction are indicated. Site of chemical changes from precursor molecules are shaded. Molecular groups that distinguish xanthophylls from carotenes are marked with red circles. The pigments found in N. intermedia N-1 are presented in boxes
Paper: Filamentous ascomycetes fungi as a source of natural pigments. Rebecca Gmoser, et al. Fungal Biol Biotechnol. 2017;4:4. PMC5611665, F6
Pathway figure: The possible carotenoid biosynthetic pathway of Neurospora crassa
